Curated chemical-gene interactions, Comparative Toxicogenomics Database
Organism: Chlorocebus aethiops

Effects on cell and tissue processes:
- the compound inhibits the reaction [[sodium arsenite promotes the reaction [TARDBP protein binds to TARDBP protein]] which results in increased cytoplasmic stress granule], in COS Cells (PMID 30157956)
- the compound inhibits the reaction [[sodium arsenite results in increased positive regulation of stress granule assembly] which results in increased cytoplasmic stress granule], in COS Cells (PMID 30157956)

Compound: veliparib (MeSH C521013)
